(Araf)3(Galf)30-Rha-GlcNAc-P-P-C50 (cpd23217) in ModelSEED biochemistry

formula C259H426NO178P2, charge -3, mass 6461.0; SMILES C/C=C(/C)CC/C=C(/C)CC/C=C(/C)CC/C=C(/C)CC/C=C(/C)CC/C=C(/C)CC/C=C(/C)CC/C=C(/C)CC/C=C(\C)CC/C=C(\C)COP(=O)([O-])OP(=O)([O-])O[C@@H]1O[C@H](CO)[C@@H](O[C@@H]2O[C@@H](C)[C@H](O[C@@H]3OC([C@@H](CO)O[C@@H]4OC([C@H](O)CO[C@@H]5OC([C@@H](CO)O[C@@H]6OC([C@@H](CO[C@@H]7OC([C@@H](CO)O[C@@H]8OC([C@@H](CO[C@@H]9OC([C@@H](CO)O[C@@H]%10OC([C@@H](CO[C@@H]%11OC([C@@H](CO)O[C@@H]%12OC([C@H](O)CO[C@@H]%13OC([C@@H](CO)OC%14=C([O-])[C@@H](O)C([C@H](O)CO[C@@H]%15OC([C@@H](CO)O[C@@H]%16OC([C@H](O)CO[C@@H]%17OC([C@@H](CO)O[C@@H]%18OC([C@H](O)CO[C@@H]%19OC([C@@H](CO)O[C@@H]%20OC([C@H](O)CO[C@@H]%21OC([C@@H](CO)O[C@@H]%22OC([C@H](O)CO[C@@H]%23OC([C@@H](CO)O[C@@H]%24OC([C@H](O)CO[C@@H]%25OC([C@@H](CO)O[C@@H]%26OC([C@H](O)CO[C@@H]%27OC([C@@H](CO)O[C@@H]%28OC([C@H](O)CO[C@@H]%29OC([C@@H](CO)O[C@@H]%30OC([C@H](O)CO[C@@H]%31OC([C@@H](CO)O[C@@H]%32OC([C@H](O)CO)[C@H](O)[C@H]%32O)[C@H](O)[C@H]%31O)[C@H](O)[C@H]%30O)[C@H](O)[C@H]%29O)[C@H](O)[C@H]%28O)[C@H](O)[C@H]%27O)[C@H](O)[C@H]%26O)[C@H](O)[C@H]%25O)[C@H](O)[C@H]%24O)[C@H](O)[C@H]%23O)[C@H](O)[C@H]%22O)[C@H](O)[C@H]%21O)[C@H](O)[C@H]%20O)[C@H](O)[C@H]%19O)[C@H](O)[C@H]%18O)[C@H](O)[C@H]%17O)[C@H](O)[C@H]%16O)[C@H](O)[C@H]%15O)O%14)[C@H](O)[C@H]%13O)[C@H](O)[C@H]%12O)[C@H](O)[C@H]%11O)OC%11O[C@H](CO)[C@@H](O)[C@@H]%11O)[C@H](O)[C@H]%10O)[C@H](O)[C@H]9O)OC9O[C@H](CO)[C@@H](O)[C@@H]9O)[C@H](O)[C@H]8O)[C@H](O)[C@H]7O)OC7O[C@H](CO)[C@@H](O)[C@@H]7O)[C@H](O)[C@H]6O)[C@H](O)[C@H]5O)[C@H](O)[C@H]4O)[C@H](O)[C@H]3O)[C@@H](O)[C@H]2O)[C@H](O)[C@H]1NC(C)=O; InChIKey CORNZXNIJCUBPK-UAPMYHOKSA-K

Synonyms: mycobacterial arabinogalactan primed with arabinofuran

MetaCyc CPD-12060

Formed in:
- 3 decaprenylphosphoryl-beta-D-arabinofuranose + (Galf)30-Rha-GlcNAc-P-P-C50 => 6 H+ + 3 Decaprenol phosphate + (Araf)3(Galf)30-Rha-GlcNAc-P-P-C50 (rxn21393)
- 3 decaprenylphosphoryl-beta-D-arabinofuranose + Acceptor + (Galf)30-Rha-GlcNAc-P-P-C50 <=> 4 H+ + 3 Decaprenol phosphate + (Araf)3(Galf)30-Rha-GlcNAc-P-P-C50 + Donor-H2 (rxn48553, EC 2.4.2.46)
Consumed in:
- 51 decaprenylphosphoryl-beta-D-arabinofuranose + (Araf)3(Galf)30-Rha-GlcNAc-P-P-C50 <=> 51 H+ + 51 Decaprenol phosphate + mycobacterial arabinogalactan containing linear arabinofuran (rxn21387)
- 27 decaprenylphosphoryl-beta-D-arabinofuranose + (Araf)3(Galf)30-Rha-GlcNAc-P-P-C50 => 27 H+ + 27 Decaprenol phosphate + mycobacterial arabinogalactan containing linear arabinofuran (rxn58314)